Category: TAS1R
Organism: Homo sapiens
Source: UniProt family, subfamily

Members (3):
1. TAS1R1, TAS1R2, TAS1R3